CircRNA_30032 promotes renal fibrosis in UUO model mice via miRNA-96-5p/HBEGF/KRAS axis
CircRNA_30032 promotes renal fibrosis in UUO model mice via miRNA-96-5p/HBEGF/KRAS axis. Lei Yi, et al. Aging (Albany NY). 2021 May 15;13(9):12780-12799. PMC8148471, F11

Molecular mechanism underlying the role of circRNA_30032 in TGF-β1-induced renal fibrosis. TGF-β1 induces expression of circRNA_30032 via p38 MAPK signaling pathway. CircRNA_30032 promotes renal fibrosis by sponging miR-96-5p and subsequently increasing the expression of HBEGF and KRAS.

Automatic matches of the figure's words to Mus musculus gene names (unchecked): Hbegf, Kras, pk
